MNXR188050: reaction in the MetaNetX namespace

Reaction: 6-dehydro-SCB3 + phosphate = [(3S,4R)-4-(6-methyloctanoyl)-5-oxooxolan-3-yl]methyl phosphate + H2O
Mass and charge balanced.
Compounds:
- 6-dehydro-SCB3 (MNXM818451; chebi:156003), C14H24O4, charge 0, SMILES CCC(C)CCCCC(=O)[C@@H]1C(=O)OC[C@H]1CO
- phosphate (MNXM9; chebi:43474), HO4P, charge -2, SMILES [H]OP(=O)([O-])[O-]
- [(3S,4R)-4-(6-methyloctanoyl)-5-oxooxolan-3-yl]methyl phosphate (MNXM819633; metacycM:CPD1UA-45), C14H23O7P, charge -2, SMILES CCC(C)CCCCC(=O)[C@@H]1C(=O)OC[C@H]1COP(=O)([O-])[O-]
- H2O (WATER; mnx:WATER), H2O, charge 0, SMILES [H]O[H]
EC numbers: 3.1.3

The same reaction in each source database:
- MetaCyc RXN1UA-63: [(3S,4R)-4-(6-methyloctanoyl)-5-oxooxolan-3-yl]methyl phosphate + H2O => 6-dehydro-SCB3 + phosphate
- ModelSEED rxn48527: H2O + [(3S)-4-(6-methyloctanoyl)-5-oxooxolan-3-yl]methyl phosphate = Phosphate + (4R)-4-(hydroxymethyl)-3-(6-methyloctanoyl)oxolan-2-one
